Relations of Homo sapiens SRPK1 in PhosphoSitePlus, through Pathway Commons

SRPK1 controls phosphorylation of RBM4 [PMID 17284590, 20068231, 20860994, 21406692, 22424773, 23897118]; RBM8A [PMID 16100109, 17081983, 20068231, 21406692, 24522204, 25349214]; SRSF1 [PMID 17287340, 18155240, 18220336, 18658135, 18669648, 19651622 and 25 more].
SRPK1 has its phosphorylation controlled by ATM [PMID 22727668, 33808326]; ATR [PMID 22727668, 33808326]; CSNK2A1 [PMID 12565829, 18452278, 18669648, 18691976, 19276368, 19413330 and 25 more]; CSNK2A2 [PMID 12565829, 18452278, 18669648, 18691976, 19276368, 19413330 and 25 more].